Reaction: H2O + Phenylacetyl-7-aminodeacetoxy cephalosporanic acid <-> 2-Phenyl acetate + 7-Aminodeacetoxy cephalosporanic acid (SABIO-RK)

Escherichia coli: penicillin amidase (EC 3.5.1.11).
  - H2O + Phenylacetyl-7-aminodeacetoxy cephalosporanic acid => 2-Phenyl acetate + 7-Aminodeacetoxy cephalosporanic acid; rate law Michaelis-Menten; pH 7.5, 25 °C; Km(Phenylacetyl-7-aminodeacetoxy cephalosporanic acid) 1e-05 M, kcat/Km(Phenylacetyl-7-aminodeacetoxy cephalosporanic acid) 5e+06 M^-1 s^-1, kcat 50 s^-1